Organism: Homo sapiens
Type: enzyme
EC: 2.8.2.5
Location: Golgi apparatus membrane; Single-pass type II membrane protein
General function: Involved in sulfotransferase activity
Specific function: Catalyzes the transfer of sulfate to position 4 of the N-acetylgalactosamine (GalNAc) residue of chondroitin. Chondroitin sulfate constitutes the predominant proteoglycan present in cartilage and is distributed on the surfaces of many cells and extracellular matrices. Transfers sulfate to the C4 hydroxyl of beta1,4-linked GalNAc that is substituted with a beta-linked glucuronic acid at the C-3 hydroxyl. No activity toward dermatan.
Domains: Sulfotransfer_2 (PF03567)

Reactions:
Phosphoadenosine phosphosulfate + Chondroitin = Adenosine 3',5'-diphosphate + Chondroitin 4-sulfate (experimental data; R02180)

Pathways:
Glycosaminoglycan biosynthesis - chondroitin sulfate / dermatan sulfate (map00532); Sulfur metabolism (map00920)

Associated metabolites:
Phosphoadenosine phosphosulfate; Adenosine 3',5'-diphosphate; Chondroitin 4-sulfate; Chondroitin

Gene Ontology:
Biological process: carbohydrate metabolic process; chondroitin sulfate biosynthetic process; carbohydrate biosynthetic process
Cellular component: integral to membrane; Golgi membrane
Component: integral to membrane; intrinsic to membrane; membrane part; cell part
Function: catalytic activity; transferase activity; sulfotransferase activity; transferase activity, transferring sulfur-containing groups
Molecular function: N-acetylgalactosamine 4-O-sulfotransferase activity; chondroitin 4-sulfotransferase activity
Process: carbohydrate metabolic process; primary metabolic process; carbohydrate biosynthetic process; metabolic process

References:
PMID 12080076

Protein: Carbohydrate sulfotransferase 13 (gene CHST13, UniProt Q8NET6, HMDBP00288, locus 3q21.3); also called C4ST-3, C4ST3, Chondroitin 4-O-sulfotransferase 3, Chondroitin 4-sulfotransferase 3